Organism: Homo sapiens

Regulation collected from pathway and interaction resources:
- Binding partners, no direction known: ZBTB8A [HINT, HuRI, IntAct; PMID 33961781, 32296183]

Intercellular roles and location: intracellular

Target: ACOT12
Identifier: Q8WYK0
Protein name: Acetyl-coenzyme A thioesterase